Hydrogen sulfide biosynthesis in Xylella fastidiosa (strain Temecula1 / ATCC 700964)

Class: Sulfur metabolism

Sub-pathway: sulfite from sulfate
Step 1 of 3: Sulfate adenylyltransferase subunit 2, gene cysD (PD_0717), UniProt Q87DG8, EC 2.7.7.4
  sulfate + ATP + H(+) = adenosine 5'-phosphosulfate + diphosphate [RHEA:18133]
  Evidence for the pathway: by sequence model
Step 1 of 3: Bifunctional enzyme CysN/CysC, gene cysNC (PD_0718), UniProt Q87DG7, EC 2.7.7.4, 2.7.1.25
  sulfate + ATP + H(+) = adenosine 5'-phosphosulfate + diphosphate [RHEA:18133]
  adenosine 5'-phosphosulfate + ATP = 3'-phosphoadenylyl sulfate + ADP + H(+) [RHEA:24152]
  Function: With CysD forms the ATP sulfurylase (ATPS) that catalyzes the adenylation of sulfate producing adenosine 5'-phosphosulfate (APS) and diphosphate, the first enzymatic step in sulfur assimilation pathway. APS synthesis involves the formation of a high-energy phosphoric-sulfuric acid anhydride bond driven by GTP hydrolysis by CysN coupled to ATP hydrolysis by CysD.
  Function: APS kinase catalyzes the synthesis of activated sulfate.
Step 2 of 3: Bifunctional enzyme CysN/CysC, gene cysNC (PD_0718), UniProt Q87DG7, EC 2.7.7.4, 2.7.1.25
  sulfate + ATP + H(+) = adenosine 5'-phosphosulfate + diphosphate [RHEA:18133]
  adenosine 5'-phosphosulfate + ATP = 3'-phosphoadenylyl sulfate + ADP + H(+) [RHEA:24152]
Step 3 of 3: Phosphoadenosine 5'-phosphosulfate reductase, gene cysH (PD_0714), UniProt Q87DH1, EC 1.8.4.8
  [thioredoxin]-disulfide + sulfite + adenosine 3',5'-bisphosphate + 2 H(+) = [thioredoxin]-dithiol + 3'-phosphoadenylyl sulfate [RHEA:11724]
  Location: Cytoplasm
  Evidence for the pathway: by sequence model

Sub-pathway: hydrogen sulfide from sulfite (NADPH route)
Step 1 of 1: Sulfite reductase [NADPH] hemoprotein beta-component, gene cysI (PD_0715), UniProt Q87DH0, EC 1.8.1.2
  hydrogen sulfide + 3 NADP(+) + 3 H2O = sulfite + 3 NADPH + 4 H(+) [RHEA:13801]
  Cofactors: siroheme, [4Fe-4S] cluster
  Function: Component of the sulfite reductase complex that catalyzes the 6-electron reduction of sulfite to sulfide. This is one of several activities required for the biosynthesis of L-cysteine from sulfate.
  Evidence for the pathway: by sequence model
